Data on one enzyme class from the literature (BRENDA)
Reaction: Carbamoyl phosphate + ATP + H2O = diphosphate + O-carbamoyladenylate + phosphate

Natural substrates and products:
- tobramycin + carbamoyl phosphate + ATP + H2O -> nebramycin 5' + AMP + diphosphate + phosphate; Streptoalloteichus tenebrarius, Streptoalloteichus tenebrarius ST316 [Xiao 2014]
- tobramycin + carbamoyl phosphate + ATP + H2O -> nebramycin 5' + AMP + diphosphate + phosphate (overall reaction); Streptoalloteichus tenebrarius [Parthier 2012]

Cofactors:
- ATP; Streptoalloteichus tenebrarius [Xiao 2014]

Metals and ions:
- Iron (contains iron); Streptoalloteichus tenebrarius [Parthier 2012]
- Mg2+ (contains Mg2+ or Mn2+); Streptoalloteichus tenebrarius [Parthier 2012]
- Mn2+ (contains Mg2+ or Mn2+); Streptoalloteichus tenebrarius [Parthier 2012]

Enzyme: EC 6.1.2.2: nebramycin 5' synthase.
Class: Ligases > Forming carbon-oxygen bonds > acid—alcohol ligases (ester synthases)
Synonyms: obramycin carbamoyltransferase, TobZ
Protein:
- Streptoalloteichus tenebrarius, Streptoalloteichus tenebrarius ST316 [Parthier 2012, Xiao 2014]
Names used:
- obramycin carbamoyltransferase; Streptoalloteichus tenebrarius [Parthier 2012]
- TacA; Streptoalloteichus tenebrarius [Xiao 2014]
- TobZ; Streptoalloteichus tenebrarius [Parthier 2012, Xiao 2014]

References:
[Parthier 2012] Parthier, C.; Görlich, S.; Jaenecke, F.; Breithaupt, C.; Bräuer, U.; Fandrich, U.; Clausnitzer, D.; Wehmeier, U.; Böttcher, C.; Scheel, D.; Stubbs, M. The O-carbamoyltransferase TobZ catalyzes an ancient enzymatic reaction (2012), Angew. Chem. Int. Ed. Engl., 51, 4046-4052.
[Xiao 2014] Xiao, J.; Li, H.; Wen, S.; Hong, W. Concentrated biosynthesis of tobramycin by genetically engineered Streptomyces tenebrarius (2014), J. Gen. Appl. Microbiol., 60, 256-261 .